SpoVT regulon
Bacillus subtilis 168, DBTBS 4.1

a bi-functional factor which acts both positively and negatively in controlling sigma G-dependent gene expression. Homologous to AbrB

Regulator gene: transcriptional regulator of sporulation / germination
Factor type: AbrB-SpoVT
Consensus sequence: no obvious common sequence
Positions: relative to the transcription start

Activated targets (6):
- gerD, lipoprotein factor mediating clustering of germination proteins: SigG promoter, Bagyan I, et al. (1996): DB
- spoIVB, regulatory membrane-associated serine protease: SigG promoter, Bagyan I, et al. (1996): DB
Operon spoVAABCDEF-lysA
  - spoVAA, stage V sporulation protein AA: SigG promoter, Bagyan I, et al. (1996): DB
- sspA, small acid-soluble spore protein (alpha-type SASP): SigG promoter, Bagyan I, et al. (1996): DB
- sspB, small acid-soluble spore protein (beta-type SASP): SigG promoter, Bagyan I, et al. (1996): DB
- sspD, small acid-soluble spore protein (alpha/beta-type SASP): SigG promoter, Bagyan I, et al. (1996): DB

Repressed targets (19):
Operon csbX-bofC
  - bofC, bypass of forespore C, intercompartmental signaling factor: SigG promoter, Bagyan I, et al. (1996): DB
Operon csgA-ybxH
  - csgA, sporulation-specific SASP protein: SigG promoter, Shchepetov M, et al. (1997): DB
  - ybxH, hypothetical protein
Operon dacF-spoIIAAB-sigF
  - dacF, D-alanyl-D-alanine carboxypeptidase (penicilin binding protein): SigG promoter, Bagyan I, et al. (1996): DB
Operon gerAABC
  - gerAA, component of the GerA germination receptor: SigG promoter, Bagyan I, et al. (1996): DB
  - gerAB, component of the germination receptor GerA; putative transporter
  - gerAC, component of the germination receptor GerA
Operon gerBABC
  - gerBA, component of germinant receptor B: SigG promoter, Bagyan I, et al. (1996): DB
  - gerBB, component of germinant receptor B
  - gerBC, lipoprotein component of the germination receptor B
Operon gerKACB
  - gerKA, spore germination receptor subunit: SigG promoter, Igarashi T & Setlow P (2006): RT-PCR, DB
  - gerKC, spore germination receptor subunit
  - gerKB, spore germination receptor subunit
Operon glcU-gdh
  - glcU, glucose uptake protein: SigG promoter, Bagyan I, et al. (1996): DB
  - gdh, forespore glucose 1-dehydrogenase
- gpr, spore germination protease: SigG promoter, Bagyan I, et al. (1996): DB
Operon spoIIGA-sigE-sigG
  - sigG, RNA polymerase sporulation-specific sigma factor (sigma-G): SigG promoter, Bagyan I, et al. (1996): DB
- spoVT, transcriptional regulator of sporulation / germination: SigG promoter, Bagyan I, et al. (1996): DB
Operon yfhQ-fabL-sspE
  - sspE, small acid-soluble spore protein (gamma-type SASP): SigG promoter, Bagyan I, et al. (1996): DB
